Possible Homo sapiens genes, matched automatically to the figure's text: C5, UST, SCGB1D4

Caption: This scheme shows the sequential enzymatic modifications that occur after chain elongation. LRD represents linkage region domain.
Paper: Anticoagulant Heparan Sulfate: Structural Specificity and Biosynthesis. Jian Liu, et al. Appl Microbiol Biotechnol. ;74(2):263-272. PMC1876722, Figure 3
Pathway figure: Anticoagulant Heparan Sulfate: Structural Specificity and Biosynthesis
